Ufmylation of RPL26 following ribosome stalling promotes 60S ribosomal subunit recycling (Human).
Organism: Homo sapiens
Type: Gene Ontology causal activity model
Gene products: ABCE1, ASCC3, CDK5RAP3, DDRGK1, RPL26, UFL1, UFSP2

Activities in causal order:
1. ribonucleoside triphosphate phosphatase activity, enabled by ABCE1 [direct assay: PMID 20122402]
   occurs in: cytosolic ribosome [PMID 21448132]
   part of: ribosome disassembly (part of rescue of stalled cytosolic ribosome) [PMID 21448132]
   directly positively regulates (+) step 3 (cytosolic large ribosomal subunit structural constituent of ribosome) [direct assay: PMID 20122402]
2. ATP hydrolysis activity, enabled by ASCC3 [direct assay: PMID 36302773]
   occurs in: cytosolic ribosome [PMID 36302773]
   part of: ribosome disassembly (part of rescue of stalled cytosolic ribosome) [PMID 36302773]
   directly positively regulates (+) step 3 (cytosolic large ribosomal subunit structural constituent of ribosome) [direct assay: PMID 36302773]
3. structural constituent of ribosome, enabled by cytosolic large ribosomal subunit [direct assay: PMID 36517592]
   occurs in: endoplasmic reticulum membrane [PMID 38383785]
   part of: rescue of stalled cytosolic ribosome [PMID 38383785]
   directly positively regulates (+) step 4 (CDK5RAP3 ubiquitin-like ligase-substrate adaptor activity) [direct assay: PMID 36517592]
4. ubiquitin-like ligase-substrate adaptor activity, enabled by CDK5RAP3 [direct assay: PMID 38383785, PMID 38383789]
   input: RPL26 [PMID 38383789]
   occurs in: endoplasmic reticulum membrane [PMID 38383785, PMID 38383789]
   part of: protein ufmylation (part of rescue of stalled cytosolic ribosome) [PMID 38383785, PMID 38383789]
   provides input for step 5 (UFL1 UFM1 ligase activity) [direct assay: PMID 38383785, PMID 38383789]
5. UFM1 ligase activity, enabled by UFL1 [direct assay: PMID 38383785, PMID 38383789]
   input: RPL26 [PMID 38383785, PMID 38383789]
   occurs in: endoplasmic reticulum membrane [PMID 38383785, PMID 38383789]
   part of: protein ufmylation (part of rescue of stalled cytosolic ribosome) [PMID 38383785, PMID 38383789]
   provides input for step 6 (DDRGK1 UFM1-modified protein reader activity) [direct assay: PMID 38383785, PMID 38383789]
6. UFM1-modified protein reader activity, enabled by DDRGK1 [direct assay: PMID 38383785, PMID 38383789]
   input: RPL26 [PMID 38383785, PMID 38383789]
   occurs in: endoplasmic reticulum membrane [PMID 38383785, PMID 38383789]
   part of: rescue of stalled cytosolic ribosome [PMID 38383785, PMID 38383789]
   directly positively regulates (+) step 7 (cytosolic large ribosomal subunit structural constituent of ribosome) [direct assay: PMID 38383785, PMID 38383789]
7. structural constituent of ribosome, enabled by cytosolic large ribosomal subunit [direct assay: PMID 36517592]
   occurs in: cytosol [PMID 38383785, PMID 38383789]
   part of: rescue of stalled cytosolic ribosome [PMID 38383785]
   directly positively regulates (+) step 8 (UFSP2 deUFMylase activity) [direct assay: PMID 36517592]
8. deUFMylase activity, enabled by UFSP2 [direct assay: PMID 38383785]
   input: RPL26 [PMID 38383785]
   part of: rescue of stalled cytosolic ribosome [PMID 38383785]